Reaction: H2O + Benzyloxycarbonyl-Gly-Leu-Gly-Ala <-> Benzyloxycarbonyl-Gly + Leu-Gly-Ala (SABIO-RK)
MetaNetX Reaction: MNXR132389

Bacillus thermoproteolyticus: thermolysin (EC 3.4.24.27), npr (P00800). Source: Thermolysin: kinetic study with oligopeptides (PMID 4993757).
  - H2O + Benzyloxycarbonyl-Gly-Leu-Gly-Ala => Leu-Gly-Ala + Benzyloxycarbonyl-Gly; rate law Michaelis-Menten; pH 7, 40 °C; Km(Benzyloxycarbonyl-Gly-Leu-Gly-Ala) 0.0136 M, kcat/Km(Benzyloxycarbonyl-Gly-Leu-Gly-Ala) 3.08e+04 M^-1 s^-1, kcat 418.9 s^-1, concentration(Benzyloxycarbonyl-Gly-Leu-Gly-Ala) 0 to 0.025 M, concentration(unknown compound) 0.0004 mg/ml